Organism: Salmonella heidelberg (strain SL476)

Member: Elongation factor P, gene efp (SeHA_C4752), UniProt B4TF84
  Location: Cytoplasm
  Function: Involved in peptide bond synthesis. Alleviates ribosome stalling that occurs when 3 or more consecutive Pro residues or the sequence PPG is present in a protein, possibly by augmenting the peptidyl transferase activity of the ribosome. Modification of Lys-34 is required for alleviation.
  Evidence for the pathway: by sequence model
Member: Elongation factor protein EfpL, gene efpL (SeHA_C2448), UniProt B4TAN5
  Location: Cytoplasm
  Function: Involved in peptide bond synthesis. Alleviates ribosome stalling at di-proline-containing sequences; in rare cases stalled nascent peptides lacking di-Pro can also be rescued.
  Evidence for the pathway: by sequence model

Pathway: polypeptide chain elongation (protein biosynthesis) in Salmonella heidelberg (strain SL476).
